MNXR203356: reaction in the MetaNetX namespace

Reaction: AH2 (MNXM1105763) + 2-hydroxyethane-1-sulfonate (MNXM1630) = ethanol (MNXM1108092) + A (MNXM35) + sulfite (MNXM726339)
Not balanced or not checked.

The same reaction in each source database:
- Rhea 81427: 2-hydroxyethane-1-sulfonate + AH2 = ethanol + sulfite + A + H(+)
